MNXR195701: 3-oxoadipate:NADP+ oxidoreductase

Reaction: maleylacetate (MNXM1363849) + H(+) (MNXM1) + NADPH (MNXM738702) = NADP(+) (MNXM5) + 3-oxoadipate (MNXM716)
Mass and charge balanced.
Compounds:
- maleylacetate (MNXM1363849; chebi:16468), C6H4O5, charge -2, SMILES O=C([O-])/C=C\C(=O)CC(=O)[O-]
- H(+) (MNXM1; mnx:PROTON), H, charge 1, SMILES [H+]
- NADPH (MNXM738702; chebi:57783), C21H26N7O17P3, charge -4, SMILES NC(=O)C1=CN([C@@H]2O[C@H](COP(=O)([O-])OP(=O)([O-])OC[C@H]3O[C@@H](N4C=NC5=C4N=CN=C5N)[C@H](OP(=O)([O-])[O-])[C@@H]3O)[C@@H](O)[C@H]2O)C=CC1
- NADP(+) (MNXM5; chebi:58349), C21H25N7O17P3, charge -3, SMILES NC(=O)C1=CC=C[N+]([C@@H]2O[C@H](COP(=O)([O-])OP(=O)([O-])OC[C@H]3O[C@@H](N4C=NC5=C4N=CN=C5N)[C@H](OP(=O)([O-])[O-])[C@@H]3O)[C@@H](O)[C@H]2O)=C1
- 3-oxoadipate (MNXM716; chebi:15775), C6H6O5, charge -2, SMILES O=C([O-])CCC(=O)CC(=O)[O-]
EC numbers: 1.3.1.32 (maleylacetate reductase)

The same reaction in each source database:
- KEGG R02989 (3-oxoadipate:NADP+ oxidoreductase): 3-Oxoadipate + NADP+ <=> 2-Maleylacetate + NADPH + H+
- Rhea 16985: 3-oxoadipate + NADP(+) = maleylacetate + NADPH + H(+)
